TRPM7 (Homo sapiens): relations recorded in Comparative Toxicogenomics Database
Pathway Commons computed the links between genes from records about chemicals. Many just mean that two genes share a chemical or a treatment in the cited papers.

TRPM7 catalyses a step that precedes the step catalysed by MTF1 [PMID 26529669, 32080757].
TRPM7 changes the state of A1BG [PMID 23896426, 30770447, 32080757]; A2M [PMID 23896426, 30770447, 32080757]; ADRB2 [PMID 11752207, 16567806, 30770447]; AFM [PMID 23896426, 32080757]; AGT [PMID 23896426, 30770447, 32080757]; AHSG [PMID 23896426, 30770447]; ALB [PMID 17034863, 17274600, 23896426, 30770447, 32080757]; ALDOA [PMID 14534351, 30770447]; ALG2 [PMID 18997320, 19515901, 30770447]; ALOX5 [PMID 7577949, 19515901]; ALPP [PMID 16815919, 19515901]; AMBP [PMID 23896426, 30770447, 32080757]; ANXA5 [PMID 11578147, 16076491, 19515901]; AOC1 [PMID 12072962, 19515901]; APCS [PMID 23896426, 30770447, 32080757]; APLP1 [PMID 24855651, 30770447]; APLP2 [PMID 24855651, 30770447]; APOA1 [PMID 23896426, 30770447, 32080757]; APOA2 [PMID 23896426, 30770447, 32080757]; APOA4 [PMID 23896426, 30770447, 32080757]; APOB [PMID 23896426, 30770447, 32080757]; APOE [PMID 23896426, 30770447, 32080757]; APOL1 [PMID 23896426, 30770447]; APP [PMID 15699049, 16266835, 16325427, 16404590, 16648635, 16674922 and 5 more]; ARNT [PMID 11739637, 30770447].
TRPM7 changes the state of ASPA [PMID 17027983, 17194761, 30770447]; ATXN3 [PMID 17300980, 30770447]; AZGP1 [PMID 23896426, 32080757]; B2M [PMID 22995156, 32080757, 33857584]; BCL2L1 [PMID 10970901, 32080757]; BDKRB1 [PMID 11880373, 30770447]; BGLAP [PMID 31756223, 32080757]; BID [PMID 10970901, 16606632, 19284563, 19515901, 30770447, 32080757]; C1QB [PMID 23896426, 30770447, 32080757]; C1QC [PMID 23896426, 30770447, 32080757]; C1R [PMID 23896426, 30770447, 32080757]; C1S [PMID 23896426, 30770447, 32080757]; C3 [PMID 23896426, 30770447, 32080757]; C4B [PMID 23896426, 30770447, 32080757]; C4BPA [PMID 23896426, 30770447, 32080757]; C4BPB [PMID 23896426, 30770447]; C5 [PMID 23896426, 30770447, 32080757]; C6 [PMID 23896426, 30770447]; C8A [PMID 23896426, 30770447]; C8B [PMID 23896426, 30770447]; C8G [PMID 23896426, 30770447, 32080757]; CALM1 [PMID 1309948, 2457808, 2844759, 5961668, 6122609, 6218823 and 67 more]; CALML5 [PMID 23896426, 32080757]; CAPN1 [PMID 19515901, 31398423]; CASP12 [PMID 19442655, 32080757, 37300854].
TRPM7 changes the state of CASP3 [PMID 16472982, 16785314, 16799065, 16809017, 19442655, 19887557 and 23 more]; CASP7 [PMID 32080757, 37300854]; CASP9 [PMID 19442655, 29115570, 30770447, 32080757]; CASR [PMID 19515901]; CCND1 [PMID 24015267, 32080757]; CCNE1 [PMID 20839231, 32080757]; CCS [PMID 15736924, 30770447]; CDH1 [PMID 16844947, 30770447, 32080757]; CDK1 [PMID 20839231, 32080757]; CDK5R1 [PMID 18242949, 19515901]; CDKN1A [PMID 20839231, 32080757]; CFB [PMID 23896426, 30770447, 32080757]; CFH [PMID 23896426, 30770447, 32080757]; CFI [PMID 23896426, 30770447, 32080757]; CLU [PMID 23896426, 30770447, 32080757]; CP [PMID 17242517, 19515901, 23896426, 30770447, 32080757]; CPN1 [PMID 23896426, 30770447]; CPN2 [PMID 23896426, 30770447]; CSNK2A1 [PMID 22317921, 30770447]; CTNNB1 [PMID 16844947, 30770447]; CXCL12 [PMID 24015267, 32080757]; CXCL8 [PMID 16606632, 30635848, 30770447]; DCD [PMID 23896426, 30770447, 32080757]; DSG1 [PMID 23896426, 32080757]; DSP [PMID 23896426, 30770447, 32080757].
TRPM7 changes the state of EEF1A1 [PMID 14534351, 30770447]; EGFR [PMID 31468104, 32080757]; ENO1 [PMID 14534351, 30770447]; EPAS1 [PMID 32080757, 35504338]; EPO [PMID 10866824, 32080757]; ESR1 [PMID 10770491, 11751618, 14640689, 21829690, 24015267, 30770447 and 1 more]; F11 [PMID 23896426, 32080757]; F12 [PMID 23896426, 30770447, 32080757]; F13B [PMID 23896426, 30770447]; F2 [PMID 23896426, 30770447, 32080757]; F5 [PMID 23896426, 32080757]; F8 [PMID 11513607, 19515901]; FCN3 [PMID 23896426, 30770447, 32080757]; FGA [PMID 23896426, 30770447]; FN1 [PMID 23896426, 30770447, 32080757]; FOS [PMID 24015267, 32080757]; FTL [PMID 16790936, 32080757]; GABBR1 [PMID 15627515, 19515901]; GABBR2 [PMID 15627515, 19515901]; GAPDH [PMID 14534351, 30770447]; GAST [PMID 9277405, 19515901]; GC [PMID 23896426, 32080757]; GCLC [PMID 30770447]; GH1 [PMID 12915731, 30770447]; GLRA1 [PMID 16842826, 30770447].
TRPM7 changes the state of GSN [PMID 23896426, 30770447, 32080757]; HBA1 [PMID 23896426, 30770447, 32080757]; HBA2 [PMID 23896426, 30770447, 32080757]; HBB [PMID 23896426, 30770447, 32080757]; HBEGF [PMID 12972402, 30770447]; HDAC1 [PMID 16439135, 30770447]; HDAC4 [PMID 16439135, 30770447]; HDAC8 [PMID 16681389, 30770447]; HIF1A [PMID 10866824, 11739637, 30770447, 32080757, 35504338]; HMOX1 [PMID 17244614, 30770447, 32080757]; HP [PMID 23896426, 30770447, 32080757]; HPR [PMID 23896426, 30770447, 32080757]; HPX [PMID 23896426, 30770447, 32080757]; HRG [PMID 23896426, 30770447, 32080757]; HRNR [PMID 23896426, 30770447, 32080757]; HSF1 [PMID 16460681, 17244614, 30770447, 32080757]; HSPA1A [PMID 16460681, 17244614, 30770447, 32080757]; ICAM1 [PMID 16606632, 30770447]; IFNG [PMID 17150331, 30770447]; IGF1 [PMID 9648927, 30770447, 32080757]; IGF1R [PMID 9648927, 30770447, 32080757]; IGF2 [PMID 9648927, 30770447, 32080757]; IGFALS [PMID 23896426, 30770447, 32080757]; IGH [PMID 23896426, 30770447, 32080757]; IGHA1 [PMID 23896426, 30770447, 32080757].
TRPM7 changes the state of IGHG1 [PMID 23896426, 30770447, 32080757]; IGHG4 [PMID 23896426, 30770447, 32080757]; IGHM [PMID 23896426, 30770447, 32080757]; IGK [PMID 23896426, 30770447, 32080757]; IGKV1-17 [PMID 23896426, 30770447]; IGKV3-20 [PMID 23896426, 30770447, 32080757]; IGKV3D-15 [PMID 23896426, 30770447, 32080757]; IGL [PMID 23896426, 30770447, 32080757]; IGLV3-21 [PMID 23896426, 30770447, 32080757]; IKBKB [PMID 17029595, 30770447]; IL10 [PMID 17150331, 30770447, 32080757, 36094808]; IL18 [PMID 32080757, 34510229]; IL1B [PMID 2107032, 8980878, 9368606, 19515901, 21320518, 30770447 and 3 more]; IL2 [PMID 19515901, 21320518, 32080757, 36094808]; IL3 [PMID 1530641, 30770447]; IL4 [PMID 32080757, 36094808]; IL6 [PMID 16606632, 21172416, 30770447, 32080757, 37483096]; IL6ST [PMID 16606632, 30770447]; INS [PMID 16362452, 16969698, 30770447, 31555879, 32080757]; ITGB1BP2 [PMID 19515901, 23184943]; ITIH1 [PMID 16768462, 19515901, 23896426, 30770447, 32080757]; ITIH2 [PMID 16768462, 19515901, 23896426, 30770447, 32080757]; ITIH3 [PMID 23896426, 30770447]; ITIH4 [PMID 23896426, 30770447, 32080757]; JCHAIN [PMID 23896426, 30770447, 32080757].
TRPM7 changes the state of JUN [PMID 24015267, 32080757]; JUP [PMID 23896426, 30770447, 32080757]; KLK3 [PMID 17253189, 30770447]; KLKB1 [PMID 23896426, 30770447, 32080757]; KNG1 [PMID 23896426, 30770447, 32080757]; KRT1 [PMID 23896426, 30770447, 32080757]; KRT10 [PMID 23896426, 30770447, 32080757]; KRT14 [PMID 23896426, 30770447, 32080757]; KRT16 [PMID 23896426, 30770447, 32080757]; KRT17 [PMID 23896426, 32080757]; KRT2 [PMID 23896426, 30770447, 32080757]; KRT5 [PMID 23896426, 30770447, 32080757]; KRT6A [PMID 23896426, 30770447, 32080757]; KRT6B [PMID 23896426, 32080757]; KRT6C [PMID 23896426, 32080757]; KRT78 [PMID 23896426, 32080757]; KRT9 [PMID 23896426, 30770447, 32080757]; LATS1 [PMID 30770447, 35027733]; LATS2 [PMID 30770447, 35027733]; LBP [PMID 23896426, 30770447, 32080757]; LRG1 [PMID 23896426, 32080757]; MARCO [PMID 18836211, 19515901, 30770447]; MDM2 [PMID 16965791, 30770447]; MDM4 [PMID 16965791, 30770447]; MGMT [PMID 12549918, 12974631, 30770447].
TRPM7 changes the state of MGP [PMID 18369157, 19515901]; MID1 [PMID 16529770, 30770447]; MMP2 [PMID 19515901, 22314268, 31468104, 32080757]; MMP3 [PMID 12972402, 30770447]; MMP9 [PMID 16606632, 17137715, 19515901, 20049202, 22314268, 22626610 and 3 more]; MST1 [PMID 23896426, 32080757]; MT1A [PMID 8924612, 10548558, 20329713, 22242602, 30770447, 32080757]; MT2A [PMID 1459136, 11087412, 15698955, 16460681, 17224279, 21883094 and 2 more]; MT3 [PMID 11087412, 11994011, 12081484, 12220637, 12405537, 12911326 and 10 more]; MTF1 [PMID 1459136, 16460681, 21883094, 22057392, 28507149, 30770447 and 1 more]; MYC [PMID 24015267, 32080757]; NFKBIA [PMID 17029595, 30770447]; NME1 [PMID 14534351, 30770447]; NR3C1 [PMID 2298732, 32080757]; OCLN [PMID 11054866, 19515901]; OGG1 [PMID 15760895, 32080757]; ORM1 [PMID 23896426, 32080757]; ORM2 [PMID 23896426, 30770447, 32080757]; P4HB [PMID 14534351, 30770447]; PARP1 [PMID 15966574, 16472982, 16785314, 16799065, 19433269, 23377617 and 14 more]; PCDH19 [PMID 18469813, 19515901]; PDIA3 [PMID 14534351, 30770447]; PGLYRP2 [PMID 14506276, 23896426, 30770447]; PIP [PMID 23896426, 32080757]; PLG [PMID 23896426, 30770447].
TRPM7 changes the state of PON1 [PMID 23896426, 30770447, 32080757]; PPBP [PMID 23896426, 32080757]; PRDX1 [PMID 14534351, 30770447]; PRL [PMID 6197504, 19515901, 30770447]; PRLR [PMID 6197504, 12915731, 19515901, 30770447]; PSPH [PMID 14534351, 30770447]; PTK2 [PMID 10640419, 11054866, 12107073, 15254339, 15966574, 16478757 and 25 more]; PZP [PMID 23896426, 30770447, 32080757]; RYR1 [PMID 15381065, 15628869, 19515901]; S100A13 [PMID 16766622, 19515901]; S100A2 [PMID 17050004, 17239974, 19515901, 30770447]; S100A7 [PMID 23896426, 30770447, 32080757]; S100A8 [PMID 17050004, 19515901, 30770447]; S100A9 [PMID 17050004, 19515901, 30770447]; SELENOP [PMID 23896426, 30770447, 32080757]; SEMG1 [PMID 16582407, 30770447]; SEMG2 [PMID 17253189, 30770447]; SERPINA1 [PMID 23896426, 30770447, 32080757]; SERPINA3 [PMID 23896426, 30770447, 32080757]; SERPINA4 [PMID 23896426, 30770447, 32080757]; SERPINA5 [PMID 17253189, 23896426, 30770447, 32080757]; SERPINA6 [PMID 23896426, 30770447]; SERPIND1 [PMID 23896426, 30770447, 32080757]; SERPINE1 [PMID 32080757, 33952801]; SERPING1 [PMID 23896426, 32080757].
TRPM7 changes the state of SHBG [PMID 23896426, 30770447]; SIVA1 [PMID 16683188, 30770447]; SLC15A1 [PMID 21712612, 30770447]; SLC39A7 [PMID 22317921, 30770447]; SLC5A1 [PMID 20073493, 30770447, 32080757]; SLC6A4 [PMID 16272152, 32080757]; SOD1 [PMID 16440303, 16583143, 17888947, 19325915, 19515901, 26694608 and 2 more]; SP1 [PMID 15760895, 20073493, 24015267, 30770447, 32080757]; SRC [PMID 31468104, 32080757]; SUGT1 [PMID 19515901, 23184943]; TF [PMID 17034863, 23896426, 30770447, 32080757]; TJP1 [PMID 11054866, 19515901]; TNF [PMID 2107032, 8980878, 20105457, 22171008, 30770447, 32080757 and 3 more]; TNFAIP3 [PMID 21035309, 30770447]; TNFAIP6 [PMID 16768462, 19515901, 30770447]; TNNC1 [PMID 1309948, 2457808, 2844759, 5961668, 6218823, 8107964 and 52 more]; TP53 [PMID 10531375, 16768444, 16909841, 17327663, 30770447, 32080757 and 1 more]; TP73 [PMID 17170001, 30770447]; TPI1 [PMID 14534351, 30770447]; TRAF1 [PMID 21035309, 30770447]; TTR [PMID 17630783, 23896426, 30770447, 32080757]; TUFM [PMID 14534351, 30770447]; UMOD [PMID 19515901, 35263610]; VEGFA [PMID 16606632, 21425301, 30770447, 32080757]; VTN [PMID 23896426, 30770447, 32080757].
TRPM7 changes the state of WNT5A [PMID 19515901, 24658506]; XAF1 [PMID 28507149, 32080757]; XPA [PMID 10783332, 15265038, 17512921, 28552776, 30770447, 32080757].
TRPM7 controls expression of BCL2 [PMID 37483096]; NOS3 [PMID 24223965]; PCNA [PMID 37483096].
TRPM7 controls production of Ca ++ [PMID 19515901]; Zinc deficiency [PMID 30770447]; magnesium atom [PMID 30770447].
TRPM7 has its expression controlled by FANCA [PMID 37483096]; INS [PMID 28628672]; MIR17 [PMID 37483096].
TRPM7 is affected by 1-nitropyrene [PMID 19041380]; 3-isobutyl-1-methyl-7H-xanthine [PMID 28628672]; 4,4'-sulfonyldiphenol [PMID 28628672]; Glucose [PMID 24223965, 30076216]; U0126 [PMID 24223965]; acrolein [PMID 32699268]; aflatoxin M1 [PMID 30928695]; alpha-pinene [PMID 32699268]; bisphenol A [PMID 25181051, 27571134, 28628672, 29275510, 33296240]; bisphenol F [PMID 28628672]; cadmium atom [PMID 32080757]; dexamethasone [PMID 28628672]; diuron [PMID 35967413]; doxorubicin [PMID 29803840]; ethyl methanesulfonate [PMID 23649840]; hydrogen peroxide [PMID 18951874]; indometacin [PMID 28628672]; lipopolysaccharide [PMID 37483096]; magnesium atom [PMID 19515901]; methyl methanesulfonate [PMID 23649840]; methylmercury chloride [PMID 28001369]; methylparaben [PMID 31745603]; ozone [PMID 32699268]; perfluorooctane-1-sulfonic acid [PMID 27153767]; polychlorobiphenyl [PMID 21334430].
TRPM7 is affected by potassium chromate [PMID 22714537]; quercetin [PMID 24647664, 25967872]; sunitinib [PMID 31533062]; theophylline [PMID 18951874]; volatile organic compound [PMID 32699268].